Pentose phosphate pathway in Alcanivorax borkumensis (strain ATCC 700651 / DSM 11573 / NCIMB 13689 / SK2)

Class: Carbohydrate degradation

Sub-pathway: D-ribose 5-phosphate from D-ribulose 5-phosphate (non-oxidative stage)
Step 1 of 1: Ribose-5-phosphate isomerase A, gene rpiA (ABO_2606), UniProt Q0VL94, EC 5.3.1.6
  aldehydo-D-ribose 5-phosphate = D-ribulose 5-phosphate [RHEA:14657]
  Function: Catalyzes the reversible conversion of ribose-5-phosphate to ribulose 5-phosphate.
  Evidence for the pathway: by sequence model
